# Adrenal Hyperplasia Type 5 or Congenital Adrenal Hyperplasia Due to 17 alpha-Hydroxylase Deficiency (SMP0000372, PW000179)

Organism: Homo sapiens
Category: Metabolite Pathway / Disease

## Reactions and transport
1. Reduced adrenal ferredoxin + Cholesterol + Hydrogen Ion + Oxygen => Water + Oxidized adrenal ferredoxin + 22b-Hydroxycholesterol; enzyme: Cholesterol side-chain cleavage enzyme, mitochondrial (CYP11A1); EC 1.14.15.6; in Mitochondrion
2. Reduced adrenal ferredoxin + Hydrogen Ion + 22b-Hydroxycholesterol + Oxygen => Water + Oxidized adrenal ferredoxin + 20a,22b-Dihydroxycholesterol; enzyme: Cholesterol side-chain cleavage enzyme, mitochondrial (CYP11A1); EC 1.14.15.6; in Mitochondrion
3. 2 Reduced adrenal ferredoxin + 2 Hydrogen Ion + 20a,22b-Dihydroxycholesterol + Oxygen => Pregnenolone + 2 Water + 2 Oxidized adrenal ferredoxin + 4-Methylpentanal; enzyme: Cholesterol side-chain cleavage enzyme, mitochondrial (CYP11A1); EC 1.14.15.6; in Mitochondrion
4. Pregnenolone + NAD => NADH + Progesterone + Hydrogen Ion; enzyme: 3 beta-hydroxysteroid dehydrogenase/Delta 5-->4-isomerase type 1 (HSD3B1); in Endoplasmic Reticulum Membrane
5. Transport: Progesterone [Endoplasmic Reticulum] => Progesterone [Cytoplasm]
6. Reduced adrenal ferredoxin + Progesterone + Oxygen => 11b-Hydroxyprogesterone + Water + Oxidized adrenal ferredoxin; enzyme: Cytochrome P450 11B2, mitochondrial (CYP11B2); in Mitochondrion
7. Hydrogen Ion + NADPH + Progesterone <=> 5a-Pregnane-3,20-dione + NADP; enzyme: 3-oxo-5-beta-steroid 4-dehydrogenase (AKR1D1); EC 1.3.1.3; in Cytoplasm
8. Reduced adrenal ferredoxin + Cholesterol + Hydrogen Ion + Oxygen => Water + Oxidized adrenal ferredoxin + 20α-Hydroxycholesterol; enzyme: Cholesterol side-chain cleavage enzyme, mitochondrial (CYP11A1); EC 1.14.15.6; in Mitochondrion
9. 20α-Hydroxycholesterol + Reduced adrenal ferredoxin + Hydrogen Ion + Oxygen => Water + Oxidized adrenal ferredoxin + 20a,22b-Dihydroxycholesterol; enzyme: Cholesterol side-chain cleavage enzyme, mitochondrial (CYP11A1); EC 1.14.15.6; in Mitochondrion
10. 20α-Hydroxycholesterol + NADPH + Hydrogen Ion + Oxygen => Water + 17a,20a-Dihydroxycholesterol + NADP; enzyme: Steroid 17-alpha-hydroxylase/17,20 lyase (CYP17A1); in Mitochondrion
11. Reduced adrenal ferredoxin + Hydrogen Ion + 17a,20a-Dihydroxycholesterol + Oxygen => Water + Oxidized adrenal ferredoxin + 4-Methylpentanal + 17a-Hydroxypregnenolone; enzyme: Cholesterol side-chain cleavage enzyme, mitochondrial (CYP11A1); EC 1.14.15.6; in Mitochondrion
12. Oxygen + NADPH + 17a-Hydroxypregnenolone + Hydrogen Ion <=> Water + 17α,21-Dihydroxypregnenolone + NADP; enzyme: Steroid 21-hydroxylase (CYP21A2); EC 1.14.99.10; in Endoplasmic Reticulum Membrane
13. NAD + 17α,21-Dihydroxypregnenolone => NADH + Cortexolone + Hydrogen Ion; enzyme: 3 beta-hydroxysteroid dehydrogenase/Delta 5-->4-isomerase type 1 (HSD3B1); in Endoplasmic Reticulum Membrane
14. Cortexolone + Reduced adrenal ferredoxin + Oxygen => Cortisol + Water + Oxidized adrenal ferredoxin; enzyme: Cytochrome P450 11B1, mitochondrial (CYP11B1); EC 1.14.15.4; in Mitochondrion
15. Cortisol + NADP => Cortisone + NADPH + Hydrogen Ion; enzyme: Corticosteroid 11-beta-dehydrogenase isozyme 2 (HSD11B2); EC 1.1.1.-; in Endoplasmic Reticulum Membrane
16. NADH + Cortisol + Hydrogen Ion <=> NAD + 11b,17a,21-Trihydroxypreg-nenolone; enzyme: 3 beta-hydroxysteroid dehydrogenase/Delta 5-->4-isomerase type 2 (HSD3B2); in Endoplasmic Reticulum Membrane
17. Reduced adrenal ferredoxin + 17α,21-Dihydroxypregnenolone + Oxygen => Water + Oxidized adrenal ferredoxin + 11b,17a,21-Trihydroxypreg-nenolone; enzyme: Cytochrome P450 11B1, mitochondrial (CYP11B1); EC 1.14.15.4; in Mitochondrion
18. NAD + 17a-Hydroxypregnenolone => NADH + 17-Hydroxyprogesterone + Hydrogen Ion; enzyme: 3 beta-hydroxysteroid dehydrogenase/Delta 5-->4-isomerase type 1 (HSD3B1); in Endoplasmic Reticulum Membrane
19. Reduced adrenal ferredoxin + 17-Hydroxyprogesterone + Oxygen => Water + Oxidized adrenal ferredoxin + 21-Deoxycortisol; enzyme: Cytochrome P450 11B1, mitochondrial (CYP11B1); EC 1.14.15.4; in Mitochondrion
20. Tetrahydrocorticosterone + NADP <=> 11b,21-Dihydroxy-5b-pregnane-3,20-dione + NADPH; enzyme: Aldo-keto reductase family 1 member C4 (AKR1C4); in Cytoplasm
21. 3a-Hydroxy-5b-pregnane-20-one + NADP <=> Hydrogen Ion + 5a-Pregnane-3,20-dione + NADPH; enzyme: Aldo-keto reductase family 1 member C4 (AKR1C4); in Cytoplasm
22. 11b,21-Dihydroxy-3,20-oxo-5b-pregnan-18-al + NADP => Aldosterone + NADPH; enzyme: 3-oxo-5-beta-steroid 4-dehydrogenase (AKR1D1); EC 1.3.1.3; in Cytoplasm
23. Tetrahydrocortisol + NADP <=> Hydrogen Ion + Dihydrocortisol + NADPH; enzyme: Aldo-keto reductase family 1 member C4 (AKR1C4); in Cytoplasm
24. Dihydrocortisol + NADP <=> Hydrogen Ion + Cortisol + NADPH; enzyme: 3-oxo-5-beta-steroid 4-dehydrogenase (AKR1D1); EC 1.3.1.3; in Cytoplasm
25. 11b,21-Dihydroxy-3,20-oxo-5b-pregnan-18-al + NADPH => 3a,11b,21-Trihydroxy-20-oxo-5b-pregnan-18-al + NADP; enzyme: Aldo-keto reductase family 1 member C4 (AKR1C4); in Cytoplasm
26. Tetrahydrocortisone + NADP <=> Hydrogen Ion + 17a,21-Dihydroxy-5b-pregnane-3,11,20-trione + NADPH; enzyme: Aldo-keto reductase family 1 member C4 (AKR1C4); in Cytoplasm
27. 17a,21-Dihydroxy-5b-pregnane-3,11,20-trione + NADP <=> Hydrogen Ion + Cortisone + NADPH; enzyme: 3-oxo-5-beta-steroid 4-dehydrogenase (AKR1D1); EC 1.3.1.3; in Cytoplasm
28. Tetrahydrocorticosterone + NADP => 3a,21-Dihydroxy-5b-pregnane-11,20-dione + NADPH + Hydrogen Ion; enzyme: Corticosteroid 11-beta-dehydrogenase isozyme 1 (HSD11B1); EC 1.1.1.146; in Endoplasmic Reticulum Membrane
29. 3a,21-Dihydroxy-5b-pregnane-11,20-dione + NADP => 21-Hydroxy-5b-pregnane-3,11,20-trione + Hydrogen Ion + NADPH; enzyme: Aldo-keto reductase family 1 member C4 (AKR1C4); in Cytoplasm
30. 21-Deoxycortisol + Oxygen + Reduced acceptor => Water + Acceptor + Cortisol; enzyme: Steroid 21-hydroxylase (CYP21A2); EC 1.14.99.10; in Endoplasmic Reticulum Membrane
31. Water + 21-Deoxycortisol + Acceptor => Oxygen + Reduced acceptor + 11b-Hydroxyprogesterone; enzyme: Steroid 17-alpha-hydroxylase/17,20 lyase (CYP17A1); in Endoplasmic Reticulum Membrane
32. Oxygen + Reduced acceptor + 11b-Hydroxyprogesterone => Water + Corticosterone + Acceptor; enzyme: Steroid 21-hydroxylase (CYP21A2); EC 1.14.99.10; in Endoplasmic Reticulum Membrane
33. Corticosterone => 11b,21-Dihydroxy-5b-pregnane-3,20-dione; spontaneous; in Cytoplasm
34. Reduced adrenal ferredoxin + Oxygen + Corticosterone => Water + Oxidized adrenal ferredoxin + 18-Hydroxycorticosterone; enzyme: Cytochrome P450 11B1, mitochondrial (CYP11B1); EC 1.14.15.4; in Mitochondrion
35. Reduced adrenal ferredoxin + 18-Hydroxycorticosterone + Oxygen => 2 Water + Oxidized adrenal ferredoxin + Aldosterone; enzyme: Cytochrome P450 11B2, mitochondrial (CYP11B2); in Mitochondrion
36. Corticosterone + NADP => 11-Dehydrocorticosterone + NADPH; enzyme: Corticosteroid 11-beta-dehydrogenase isozyme 2 (HSD11B2); EC 1.1.1.-; in Endoplasmic Reticulum
37. 11-Dehydrocorticosterone => 21-Hydroxy-5b-pregnane-3,11,20-trione; spontaneous; in Cytoplasm
38. Oxygen + Progesterone + Reduced acceptor => Water + 17-Hydroxyprogesterone + Acceptor; enzyme: Steroid 17-alpha-hydroxylase/17,20 lyase (CYP17A1); in Endoplasmic Reticulum Membrane
39. Oxygen + 17-Hydroxyprogesterone + Reduced acceptor => Water + Acceptor + Cortexolone; enzyme: Steroid 21-hydroxylase (CYP21A2); EC 1.14.99.10; in Endoplasmic Reticulum Membrane
40. Oxygen + Progesterone + Reduced acceptor => Water + Acceptor + Deoxycorticosterone; enzyme: Steroid 21-hydroxylase (CYP21A2); EC 1.14.99.10; in Endoplasmic Reticulum Membrane
41. Reduced adrenal ferredoxin + Deoxycorticosterone + Oxygen => Water + Oxidized adrenal ferredoxin + Corticosterone; enzyme: Cytochrome P450 11B1, mitochondrial (CYP11B1); EC 1.14.15.4; in Mitochondrion
42. Oxygen + Pregnenolone + Reduced acceptor => Water + Acceptor + 21-Hydroxypregnenolone; enzyme: Steroid 21-hydroxylase (CYP21A2); EC 1.14.99.10; in Endoplasmic Reticulum Membrane
43. NAD + 21-Hydroxypregnenolone => NADH + Deoxycorticosterone + Hydrogen Ion; enzyme: 3 beta-hydroxysteroid dehydrogenase/Delta 5-->4-isomerase type 1 (HSD3B1); in Endoplasmic Reticulum Membrane
44. Oxygen + Pregnenolone + Reduced acceptor => Water + Acceptor + 17a-Hydroxypregnenolone; enzyme: Steroid 17-alpha-hydroxylase/17,20 lyase (CYP17A1); in Endoplasmic Reticulum Membrane

## Linked pathways
Steroid Biosynthesis (SMP0000023) via Cholesterol

## Proteins
Steroid 21-hydroxylase (CYP21A2, P08686); Cytochrome P450 11B1, mitochondrial (CYP11B1, P15538); Cholesterol side-chain cleavage enzyme, mitochondrial (CYP11A1, P05108); Corticosteroid 11-beta-dehydrogenase isozyme 2 (HSD11B2, P80365); Corticosteroid 11-beta-dehydrogenase isozyme 1 (HSD11B1, P28845); Reduced adrenal ferredoxin; Oxidized adrenal ferredoxin; Steroid 17-alpha-hydroxylase/17,20 lyase (CYP17A1, P05093); 3-oxo-5-beta-steroid 4-dehydrogenase (AKR1D1, P51857); 3 beta-hydroxysteroid dehydrogenase/Delta 5-->4-isomerase type 1 (HSD3B1, P14060); 3 beta-hydroxysteroid dehydrogenase/Delta 5-->4-isomerase type 2 (HSD3B2, P26439); Cytochrome P450 11B2, mitochondrial (CYP11B2, P19099); Aldo-keto reductase family 1 member C4 (AKR1C4, P17516)

## Metabolites
11-Dehydrocorticosterone; 11b,17a,21-Trihydroxypreg-nenolone; 11b,21-Dihydroxy-3,20-oxo-5b-pregnan-18-al; 11b,21-Dihydroxy-5b-pregnane-3,20-dione; 11b-Hydroxyprogesterone; 17-Hydroxyprogesterone; 17a,20a-Dihydroxycholesterol; 17a,21-Dihydroxy-5b-pregnane-3,11,20-trione; 17a-Hydroxypregnenolone; 17α,21-Dihydroxypregnenolone; 18-Hydroxycorticosterone; 20a,22b-Dihydroxycholesterol; 20α-Hydroxycholesterol; 21-Deoxycortisol; 21-Hydroxy-5b-pregnane-3,11,20-trione; 21-Hydroxypregnenolone; 22b-Hydroxycholesterol; 3a,11b,21-Trihydroxy-20-oxo-5b-pregnan-18-al; 3a,21-Dihydroxy-5b-pregnane-11,20-dione; 3a-Hydroxy-5b-pregnane-20-one; 4-Methylpentanal; 5a-Pregnane-3,20-dione; Acceptor; Aldosterone; Cholesterol; Cortexolone; Corticosterone; Cortisol; Cortisone; Deoxycorticosterone; Dihydrocortisol; Hydrogen Ion; NAD; NADH; NADP; NADPH; Oxygen; Pregnenolone; Progesterone; Reduced acceptor; Tetrahydrocorticosterone; Tetrahydrocortisol; Tetrahydrocortisone; Water

## Summary
Adrenal hyperplasia type 5 (AH5) also known as Congenital Adrenal Hyperplasia Due to 17 alpha-Hydroxylase Deficiency is a rare inborn error of metabolism (IEM) and autosomal recessive disorder of cortisol and sex steroids synthesis caused by a defect in the CYP17A1 gene which codes for Steroid 17-alpha-hydroxylase/17,20 lyase. These 2 enzymes catalyze pregnenolone and progesterone to their 17-hydroxy forms in steroidogenesis and mediate three key transformations in cortisol and sex steroid synthesis. This disorder is characterized by a decrease in both cortisol and sex steroids and increase in mineralocorticoids. Symptoms of the disorder include mild hypocortisolism, ambiguous genitalia in genetic males or failure of the ovaries to function at puberty in genetic females, and hypertension. Treatments for Hypertension and mineralocorticoid excess is done with glucocorticoid replacement. Genetically female patients need female hormone replacement to induce puberty and regulate menses. Surgery may be needed for males with ambiguous genitalia. Testosterone must be replaced for genetically males (XY) to induce puberty and continued throughout adult life. It is estimated that Adrenal hyperplasia type 5 affects 1 in 1 million individuals worldwide.

## References
PMID 8989231, PMID 4288776, PMID 9326943, PMID 999330, PMID 30104848, PMID 3061784, PMID 13092959, PMID 23770321, PMID 1654556, PMID 1944596, PMID 29162485, PMID 9226548, PMID 6282849, PMID 8274401, PMID 7650035, PMID 7626489, PMID 20522910, PMID 18407998, PMID 18848863